3-trifluoromethyl-4-nitrophenol
Acipenser fulvescens, Comparative Toxicogenomics Database, MeSH C003687

Effects on cell and tissue processes:
- 3-trifluoromethyl-4-nitrophenol affects olfactory behavior, in Olfactory Pathways, Olfactory Receptor Neurons (PMID 27015540)
